# Deleted entry
EC 3.4.23.13
Class: Hydrolases > Acting on peptide bonds (peptidases) > Aspartic endopeptidases

Comment:
Deleted entry: Lotus aspartic proteinase

History:
EC 3.4.23.13 created 1978, modified 1981, deleted 1992
